Thermodynamics of the reactions of serine acetyltransferase (EC 2.3.1.30), NIST TECRDB

acetyl-CoA(aq) + L-serine(aq) = CoA(aq) + O-acetyl-L-serine(aq)
  Leu L.-S.; Cook P.F.; Biochemistry; 33 2667 (1994). Method: spectrophotometry. Buffer: Mes (0.1 mol dm-3).
  - K' 15, T 298.15 K, pH 6, rating A